# Emavusertib maleate (USAN)
KEGG drug D12533

Properties
* Formula: C24H25N7O5. C4H4O4
* Exact mass: 607.2027
* Mol weight: 607.57

Efficacy
* Antineoplastic, Serine/threonine kinase inhibitor

Targets
* IRAK4

Pathways of the targets
* MAPK signaling pathway (hsa04010)
* NF-kappa B signaling pathway (hsa04064)
* Toll-like receptor signaling pathway (hsa04620)
* NOD-like receptor signaling pathway (hsa04621)

Classification
* Target-based classification of drugs > Protein kinases > Serine/threonine kinases > TKL group > IRAK4

Comment
* Treatment of hematologic malignancies
* Chemical structure group: DG03236

Cross-references
* CAS: 2376399-39-0
* PubChem: 497620946
